Type: small molecule
Organism: Homo sapiens

Targets:
[this small molecule] up-regulates the quantity of carnitine (small molecule) as its precursor. PMID 11802770

Regulator: 4-(trimethylammonio)butanoate
Identifier: CHEBI:16244